NPIPB2 (Homo sapiens): relations recorded in Comparative Toxicogenomics Database

NPIPB2 is affected by butan-1-ol [PMID 29432896]; chloropicrin [PMID 28476498]; ethanol [PMID 29432896]; iron dichloride [PMID 35984750]; perfluorooctanoic acid [PMID 36326898]; thapsigargin [PMID 29453283]; tunicamycin [PMID 29453283].